peptidoglycan lytic transglycosylase
KEGG ortholog K03642
Symbol: rlpA
EC: 4.2.2.29

Functional classification
  KEGG Orthology (KO) > Brite Hierarchies > Protein families: metabolism > Peptidoglycan biosynthesis and degradation proteins
  Enzymes > 4. Lyases > 4.2  Carbon-oxygen lyases > 4.2.2  Acting on polysaccharides > 4.2.2.29  peptidoglycan lytic transglycosylase
  Peptidoglycan biosynthesis and degradation proteins > Peptidoglycan biosynthesis and degradation > Lytic transglycosylase

Genes in model organisms
  Escherichia coli K-12 MG1655: rlpA
  Pseudomonas aeruginosa PAO1: PA4000, PA4485
  Synechocystis sp. PCC 6803: rlpA, repA

Cross-references
  COG: COG0797
  GO: 0008933
